Regulon: MalR5 regulon
Organism: Bifidobacterium dentium Bd1
Source: RegPrecise 3
Regulator type: Transcription factor
Regulation mode: repressor
Size: 3 genes in 2 operons
Method: comparative genomics reconstruction; positions are relative to the first gene's start codon
Biological process: Maltose utilization; Maltodextrin utilization
Effector: Maltose
Regulator family: LacI
Regulator locus tag: BDP_0623
Regulog: MalR5 - Bifidobacteriaceae

Regulated operons:
- malR5. Sites: ATAATAGCGCTTGCGC at -186 (score 4.6); ATGCAAGCGTTTTTAC at -96 (score 5.3). Genes: malR5 (BDP_0623): Transcriptional regulator of maltose/maltodextrin utilization, LacI family.
- malL-malT. Sites: GCGCAAGCGCTATTAT at -162 (score 4.6); GTACAAACGCTTGCAT at -30 (score 5.4). Genes: malL (BDP_0624): Alpha-glucosidase (EC 3.2.1.20); malT (BDP_0625): Putative maltose transporter.
